MNXR200462: reaction in the MetaNetX namespace

Reaction: UDP-N-acetyl-beta-L-fucosamine (MNXM1100373) + N-acetyl-alpha-D-galactosaminyl-di-trans,octa-cis-undecaprenyl diphosphate (MNXM1368155) = UDP (MNXM1102128) + alpha-L-FucNAc-(1->3)-alpha-D-GalNAc-PP-Und (MNXM1560108) + H(+) (MNXM1)
Mass and charge balanced.
Compounds:
- UDP-N-acetyl-beta-L-fucosamine (MNXM1100373; chebi:62241), C17H25N3O16P2, charge -2, SMILES CC(=O)N[C@@H]1[C@@H](OP(=O)([O-])OP(=O)([O-])OC[C@H]2O[C@@H](N3C=CC(=O)NC3=O)[C@H](O)[C@@H]2O)O[C@@H](C)[C@@H](O)[C@H]1O
- N-acetyl-alpha-D-galactosaminyl-di-trans,octa-cis-undecaprenyl diphosphate (MNXM1368155; chebi:74214), C63H103NO12P2, charge -2, SMILES CC(=O)N[C@H]1[C@@H](OP(=O)([O-])OP(=O)([O-])OC/C=C(/C)CC/C=C(/C)CC/C=C(/C)CC/C=C(/C)CC/C=C(/C)CC/C=C(/C)CC/C=C(/C)CC/C=C(/C)CC/C=C(\C)CC/C=C(\C)CCC=C(C)C)O[C@H](CO)[C@H](O)[C@@H]1O
- UDP (MNXM1102128; chebi:58223), C9H11N2O12P2, charge -3, SMILES O=C1C=CN([C@@H]2O[C@H](COP(=O)([O-])OP(=O)([O-])[O-])[C@@H](O)[C@H]2O)C(=O)N1
- alpha-L-FucNAc-(1->3)-alpha-D-GalNAc-PP-Und (MNXM1560108; metacycM:CPD-26542), C71H116N2O16P2, charge -2, SMILES CC(=O)N[C@@H]1[C@@H](O[C@H]2[C@@H](O)[C@@H](CO)O[C@H](OP(=O)([O-])OP(=O)([O-])OC/C=C(/C)CC/C=C(/C)CC/C=C(/C)CC/C=C(/C)CC/C=C(/C)CC/C=C(/C)CC/C=C(/C)CC/C=C(/C)CC/C=C(\C)CC/C=C(\C)CCC=C(C)C)[C@@H]2NC(C)=O)O[C@@H](C)[C@@H](O)[C@H]1O
- H(+) (MNXM1; mnx:PROTON), H, charge 1, SMILES [H+]
EC numbers: 2.4.1

The same reaction in each source database:
- MetaCyc RXN-24000: UDP-N-acetyl-beta-L-fucosamine + alpha-D-GalNAc-PP-Und => alpha-L-FucNAc-(1->3)-alpha-D-GalNAc-PP-Und + UDP + H+
